Interplay of TGFB, Wnt/Beta-catenin, Hedgehog, and Notch in stem cell differentiation and tumorigenesis
Liver Stem Cells and Hepatocellular Carcinoma. Lopa Mishra, et al. Hepatology. ;49(1):318-329. PMC2726720, F3

Interplay of TGF-β, Wnt/β-catenin, Hedgehog, and Notch in stem cell differentiation and tumorigenesis. Schematic diagram of TGF-β signaling pathway. Note interplay between Wnt/β-catenin, Hedgehog, Notch, and TGF-β signaling pathway targets and expedited tumorigenesis.

Text mining of the figure suggests these Homo sapiens genes: SMAD3, SMAD4, CDK4
Text mining of the figure suggests these Mus musculus genes: Smad3, Smad4, Cdk4
